Organism: Chlamydia felis (strain Fe/C-56) (Chlamydophila felis)

Sub-pathway: biotin from 7,8-diaminononanoate
Step 1 of 2: ATP-dependent dethiobiotin synthetase BioD, gene bioD (CF0296), UniProt Q255H0, EC 6.3.3.3
  (7R,8S)-7,8-diammoniononanoate + CO2 + ATP = (4R,5S)-dethiobiotin + ADP + phosphate + 3 H(+) [RHEA:15805]
  Cofactors: Mg(2+)
  Location: Cytoplasm
  Evidence for the pathway: by sequence model
Step 2 of 2: Biotin synthase, gene bioB (CF0298), UniProt Q255G8, EC 2.8.1.6
  (4R,5S)-dethiobiotin + (sulfur carrier)-SH + 2 reduced [2Fe-2S]-[ferredoxin] + 2 S-adenosyl-L-methionine = (sulfur carrier)-H + biotin + 2 5'-deoxyadenosine + 2 L-methionine + 2 oxidized [2Fe-2S]-[ferredoxin] [RHEA:22060]
  Cofactors: [4Fe-4S] cluster, [2Fe-2S] cluster
  Function: Catalyzes the conversion of dethiobiotin (DTB) to biotin by the insertion of a sulfur atom into dethiobiotin via a radical-based mechanism.
  Evidence for the pathway: by sequence model

Pathway: biotin biosynthesis (cofactor biosynthesis) in Chlamydia felis (strain Fe/C-56) (Chlamydophila felis).
